Organism: Homo sapiens
Type: enzyme
EC: 3.4.11.6
Location: Secreted
General function: Involved in binding
Specific function: Exopeptidase which selectively removes arginine and/or lysine residues from the N-terminus of several peptide substrates including Arg(0)-Leu-enkephalin, Arg(0)-Met-enkephalin and Arg(- 1)-Lys(0)-somatostatin-14. Can hydrolyze leukotriene A4 (LTA-4) into leukotriene B4 (LTB-4)
Domains: Peptidase_M1 (PF01433), Leuk-A4-hydro_C (PF09127)

Associated metabolites
Zinc

Gene Ontology
Component: extracellular region part; extracellular space
Function: ion binding; peptidase activity; peptidase activity, acting on l-amino acid peptides; metallopeptidase activity; exopeptidase activity; aminopeptidase activity; cation binding; zinc ion binding; transition metal ion binding; hydrolase activity; catalytic activity; binding; metal ion binding
Process: metabolic process; monocarboxylic acid metabolic process; carboxylic acid metabolic process; oxoacid metabolic process; organic acid metabolic process; cellular metabolic process; macromolecule metabolic process; fatty acid metabolic process; protein metabolic process; proteolysis; unsaturated fatty acid metabolic process; icosanoid metabolic process; leukotriene metabolic process; leukotriene biosynthetic process

References
PMID 15489334, PMID 19608861, PMID 19413330, PMID 17974005

Protein: Aminopeptidase B (gene RNPEP, UniProt Q9H4A4, HMDBP10011, locus 1q32); also called AP-B, Arginine aminopeptidase, Arginyl aminopeptidase